Gpaa1 (MGI:MGI:1202392)
GO-CAM causal activity model. Organism: Mus musculus.

Annotated activities:
- Gpaa1 has GPI-anchor transamidase activity [author statement supported by traceable reference: PMID 10393431]
- Gpaa1 acts causally upstream of or within GPI anchor biosynthetic process [sequence similarity: PMID 10393431]
Other statements:
- Gpaa1 (located in plasma membrane) [sequence similarity: PMID 9468317]